One subsystem of OptFlux repository model iLB1027, a genome-scale metabolic model of an organism that the file does not name: 7 reactions and 8 genes.
The model file names no subsystems; reactions are grouped by the subsystem or pathway that their identifiers have in BiGG, VMH, KEGG or MetaCyc, so a group may be only a fragment of its pathway.

1. Spermidine: oxygen oxidoreductase
   Oxygen + H2O + Spermidine => Hydrogen peroxide + beta-Aminopropion aldehyde + Putrescine  (cytoplasm)
   Genes: G_309691 or G_303625

2. N-carbamoylputrescine amidase
   H+ + N-Carbamoylputrescine + 2 H2O => Bicarbonate + NH4+ + Putrescine  (cytoplasm)
   Genes: G_304704

3. acetylglutamic synthetase
   Acetyl-CoA + L-Glutamate => N-Acetyl-L-glutamate + CoA + H+  (chloroplast)
   Genes: G_305731

4. glutamate N-acetyltransferase
   N-Acetyl-L-glutamate + Ornithine <=> N-Acetylornithine + L-Glutamate  (chloroplast)
   Genes: G_308125

5. acetylornithine transaminase
   2-Oxoglutarate + N-Acetylornithine <=> N-Acetyl-L-glutamate 5-semialdehyde + L-Glutamate  (chloroplast)
   Genes: G_301394

6. acetylglutamate kinase
   N-Acetyl-L-glutamate + ATP => ADP + N-Acetyl-L-glutamate 5-phosphate  (chloroplast)
   Genes: G_302734

7. N-acetyl-gamma-glutamyl-phosphate reductase, EC 1.2.1.38
   H+ + NADPH + N-Acetyl-L-glutamate 5-phosphate => N-Acetyl-L-glutamate 5-semialdehyde + Phosphate + NADP+  (chloroplast)
   Genes: G_302200

Genes: G_305731, G_309691, G_303625, G_308125, G_302200, G_302734, G_301394, G_304704

Subsystem: Amino acid metabolism: Proline and Arginine metabolism